Pathway figure: Step-wise tumorigenesis in colorectal cancer
Paper: MicroRNAs in the etiology of colorectal cancer: pathways and clinical implications. Ashlee M. Strubberg, et al. Dis Model Mech. 2017 Mar 1;10(3):197-214. PMC5374322, F1
Text mining of the figure suggests these Homo sapiens genes: APC, CTNNB1, KRAS, SMAD4, TP53, BRAF, PIK3CA, PTEN, TGFBR2

Caption: Step-wise tumorigenesis in colorectal cancer. Cartoon of the large intestine showing the structure of the normal colonic mucosa, with many mucous-secreting goblet cells (blue) at top left. Tumorigenesis begins with the mutation of intestinal epithelial stem cells (shown in magenta) in the colon or rectal mucosa, with mutations often occurring first in the APC, KRAS or BRAF genes. Mutations in BRAF or KRAS (in the absence of Wnt pathway mutations) are often associated with the formation of aberrant crypt foci (ACF). Most adenomas are associated with mutations in Wnt pathway components, such as APC or CTNNB1, which result in hyperactivation of Wnt signaling in early adenomas. Deregulation of Wnt signaling often co-occurs with mutations in KRAS, PIK3CA, or other mutations, leading to activation of the PI3K-Akt signaling cascade. Adenomas then progress with additional mutations (e.g. SMAD4) and frequently acquire genomic instability. Lastly, mutations in TP53 and TGFBR2 are associated with later stages of cellular transformation and with invasive characteristics of adenocarcinomas. Official human gene symbols and full names: AKT, AKT serine/threonine kinase 1; APC, adenomatous polyposis coli or Wnt signaling pathway regulator; BRAF, B-Raf proto-oncogene, serine/threonine kinase; KRAS, Kirsten rat sarcoma viral oncogene homolog or proto-oncogene and GTPase; PIK3CA, phosphatidylinositol-4,5-bisphosphate 3-kinase catalytic subunit alpha; SMAD4, Mothers against decapentaplegic homolog family member 4; TGFBR2, transforming growth factor beta receptor 2; TP53, tumor protein p53.
